citralva
Drosophila melanogaster, Comparative Toxicogenomics Database, MeSH C054764

Effects on cell and tissue processes:
- [[citralva co-treated with citronellal co-treated with geraniol] results in decreased voltage-gated monoatomic ion channel activity] which results in increased negative regulation of monoatomic ion transmembrane transport, in Photoreceptor Cells, Cells, Cultured (PMID 10600760)
- [citralva co-treated with citronellal co-treated with geraniol] results in decreased voltage-gated monoatomic ion channel activity, in Photoreceptor Cells, Cells, Cultured (PMID 10600760)
